Regulator: SNAPC
Type: complex
Organism: Homo sapiens
Identifier: SIGNOR-C565
Members: SNAPC1, SNAPC3, SNAPC5, SNAPC4, SNAPC2

Targets:
1. SNAPC (complex) up-regulates the activity of POU2F1 by binding. PMID 11056176
2. SNAPC (complex) up-regulates the activity of RNA Polymerase II (complex) by binding. PMID 36369505
3. SNAPC (complex) up-regulates the activity of RNA Polymerase III (complex) by binding. PMID 36369505